Relations of Homo sapiens SNORD100 in Comparative Toxicogenomics Database, through Pathway Commons

SNORD100 is affected by Lactic Acid [PMID 30851411]; aristolochic acid A [PMID 33212167]; cisplatin [PMID 27392435].